Ortholog: remodeling and spacing factor 1
KEGG ortholog K11657
Symbol: RSF1

Pathways:
* ATP-dependent chromatin remodeling (map03082)

Functional classification:
* KEGG Orthology (KO) > Brite Hierarchies > Protein families: genetic information processing > Chromosome and associated proteins
* Chromosome and associated proteins > Eukaryotic type > Chromatin remodeling factors > RSF complex

Genes in model organisms:
* Homo sapiens (human): RSF1
* Mus musculus (house mouse): Rsf1
* Drosophila melanogaster (fruit fly): CG8677
* Rattus norvegicus (rat): Rsf1
* Danio rerio (zebrafish): rsf1b.1, rsf1a

References:
* Shamay M et al. Hepatitis B virus pX interacts with HBXAP, a PHD finger protein to coactivate transcription. J Biol Chem 277:9982-8 (2002) doi:10.1074/jbc.M111354200
